mitogen-activated protein kinase kinase kinase
KEGG ortholog K11230
Symbol: SSK2
EC: 2.7.11.25

[Pathways]
Two-component system (map02020)
MAPK signaling pathway - yeast (map04011)

[Functional classification]
KEGG Orthology (KO) > Brite Hierarchies > Protein families: metabolism > Protein kinases
Enzymes > 2. Transferases > 2.7  Transferring phosphorus-containing groups > 2.7.11  Protein-serine/threonine kinases > 2.7.11.25  mitogen-activated protein kinase kinase kinase
Protein kinases > Serine/threonine kinases: STE group > Other

[Genes in model organisms]
Saccharomyces cerevisiae (budding yeast): SSK22, SSK2
Schizosaccharomyces pombe (fission yeast): wis4, win1

[Cross-references]
COG: COG0515
GO: 0004709

[References]
Posas F and Saito H. Activation of the yeast SSK2 MAP kinase kinase kinase by the SSK1 two-component response regulator. EMBO J 17:1385-94 (1998) PMID:9482735
Maeda T et al. Activation of yeast PBS2 MAPKK by MAPKKKs or by binding of an SH3-containing osmosensor. Science 269:554-8 (1995) PMID:7624781
Tatebayashi K et al. A docking site determining specificity of Pbs2 MAPKK for Ssk2/Ssk22 MAPKKKs in the yeast HOG pathway. EMBO J 22:3624-34 (2003) doi:10.1093/emboj/cdg353
